MNXR175408: diphthamide synthetase

Reaction: H(+) + ADP + DIPHTHAMIDE + phosphate = ATP + DIPHTINE + NH4(+)
Mass and charge balanced.
Compounds:
- H(+) (MNXM1; mnx:PROTON), H, charge 1, SMILES [H+]
- ADP (MNXM40333; chebi:456216), C10H12N5O10P2, charge -3, SMILES NC1=NC=NC2=C1N=CN2[C@@H]1O[C@H](COP(=O)([O-])OP(=O)([O-])[O-])[C@@H](O)[C@H]1O
- DIPHTHAMIDE (MNXM511501; seedM:cpd26873), C13H23N5O2*2, charge 2, SMILES [*][NH2+][C@@H](CC1=CNC(CC[C@@H](C(N)=O)[N+](C)(C)C)=N1)C([*])=O
- phosphate (MNXM9; chebi:43474), HO4P, charge -2, SMILES [H]OP(=O)([O-])[O-]
- ATP (MNXM3; chebi:30616), C10H12N5O13P3, charge -4, SMILES NC1=NC=NC2=C1N=CN2[C@@H]1O[C@H](COP(=O)([O-])OP(=O)([O-])OP(=O)([O-])[O-])[C@@H](O)[C@H]1O
- DIPHTINE (MNXM726849; seedM:cpd26874), C13H21N4O3*2, charge 1, SMILES [*][NH2+][C@@H](CC1=CNC(CC[C@@H](C(=O)[O-])[N+](C)(C)C)=N1)C([*])=O
- NH4(+) (MNXM729302; chebi:28938), H4N, charge 1, SMILES [H][N+]([H])([H])[H]
EC numbers: 6.3.1.14 (diphthine--ammonia ligase)

The same reaction in each source database:
- ModelSEED rxn19570 (diphthamide synthetase; DIPHTINE--AMMONIA-LIGASE-RXN.c; diphthamide synthase; diphthine-ammonia ligase; diphthine:ammonia ligase (ADP-forming)): ATP + NH3 + DIPHTINE = ADP + Phosphate + H+ + DIPHTHAMIDE
